MNXR178789: TRANS-RXNAVI-26433.ce.brachyexp.CPD0-1293_CPD0-1293

Reaction: isopropyl beta-D-galactopyranoside [side 1] = isopropyl beta-D-galactopyranoside [side 2]
Mass and charge balanced. Transport between compartments.
Compounds:
- isopropyl beta-D-galactopyranoside (MNXM58151; chebi:139378), C9H18O6, charge 0, SMILES CC(C)O[C@@H]1O[C@H](CO)[C@H](O)[C@H](O)[C@H]1O

The same reaction in each source database:
- ModelSEED rxn29458 (TRANS-RXNAVI-26433.ce.brachyexp.CPD0-1293_CPD0-1293): beta-D-galactopyranoside, 1-methylethyl [outside] = beta-D-galactopyranoside, 1-methylethyl [inside]
